# IGF1
Organism: Homo sapiens
Identifier: P05019
Protein name: Insulin-like growth factor 1

Regulation collected from pathway and interaction resources:
1. IGF1R (Insulin-like growth factor 1 receptor) acts on IGF1 [CellCall, Cui2007, DIP, HINT, HPMR, HPRD, IntAct, KEGG, PhosphoPoint, Wang; PMID 11287679, 21645859, 1852007, 26027733, 29483580, 35660159, 8452530, 2877871]
2. IGFBP3 (Insulin-like growth factor-binding protein 3) inhibits IGF1 [BioGRID, CellChatDB-cofactors, DIP, HINT, HPRD, KEGG, Wang; PMID 10823924, 1383255, 22578544, 10407151, 11600567, 12735930, 9446566, 9497324]
3. IGFBP4 (Insulin-like growth factor-binding protein 4) inhibits IGF1 [CellChatDB-cofactors, DIP, HINT, HPRD, IntAct, Lit-BM-17; PMID 15642270, 16924115, 10407151, 7683646, 9722589]
4. IGFBP5 (Insulin-like growth factor-binding protein 5) inhibits IGF1 [CellChatDB-cofactors, DIP, HINT, HPRD, Lit-BM-17; PMID 15642270, 10407151, 11447105, 9497324, 1147105]
5. IGFBP1 (Insulin-like growth factor-binding protein 1) activates (majority of sources) or inhibits IGF1 [CellChatDB-cofactors, DIP, HINT, HPRD, IntAct, Wang; PMID 22578544, 10407151, 16924115, 10350456]
6. ESR1 (Estrogen receptor) activates IGF1 [SignaLink3, Wang; PMID 10749889, 23331499]
7. IGFBP6 (Insulin-like growth factor-binding protein 6) inhibits IGF1 [CellChatDB-cofactors, HPRD, SPIKE; PMID 7683646, 16713569]
8. CTSB (Cathepsin B) acts on IGF1 [HPRD, HPRD-phos; PMID 16051222]
9. IGFBP2 (Insulin-like growth factor-binding protein 2) inhibits IGF1 [CellChatDB-cofactors, HPRD; PMID 11063745]
10. Signalling regulators without a cited paper, each activates IGF1: AR, AREG, CASP3, FN1, GH1, GHRH, IL21, INS, ITGAV, ITGB3, PELP1, RPL22, SHC1, SRC [Wang]; GHR [Cui2007, Wang]
11. Signalling regulators without a cited paper, each inhibits IGF1: ATM, CDH1, CILP, CTNNA1, CTNNB1, CTNND1, KCNH1, MAP2K1 [Wang]
12. STAT5B (Signal transducer and activator of transcription 5B) induces transcription of IGF1 [DoRothEA-A, ExTRI, GEREDB, HTRI, HTRIdb, KEGG, KEGG-MEDICUS, RegNetwork, TFactS, TRED, TRRUST, DoRothEA confidence A; PMID 11517160, 12682066, 14532269, 15677453, 16141355, 17509524, 18276757, 20139685, 20372799, 20378540, 20702579, 22419735, 24914937]
13. ESR1 (Estrogen receptor) induces transcription of IGF1 [ExTRI, PAZAR, RegNetwork, TRED, DoRothEA confidence A; PMID 10750020, 11457856, 11566442, 17166846, 19920132, 20372799, 22739988, 24914937, 8206951, 9014838]
14. STAT5A (Signal transducer and activator of transcription 5A) induces transcription of IGF1 [ARACNe-GTEx, DoRothEA-A, ExTRI, HOCOMOCO, HTRI, HTRIdb, KEGG, KEGG-MEDICUS, ReMap, RegNetwork, SIGNOR, TFactS, TRED, DoRothEA confidence A; PMID 10050749, 14532269, 15677453, 17509524, 18276757, 19920132, 20372799, 20378540, 21651786, 23071812]
15. HNF1A (Hepatocyte nuclear factor 1-alpha) induces transcription of IGF1 [DoRothEA-A, ExTRI, NTNU.Curated, ORegAnno, PAZAR, SIGNOR, DoRothEA confidence A; PMID 10050749, 11544200, 12031966, 15933209, 17210751, 7836361, 8584026, 8943227]
16. CEBPD (CCAAT/enhancer-binding protein delta) induces transcription of IGF1 [ExTRI, HTRI, HTRIdb, DoRothEA confidence D; PMID 10187857, 10614631, 11278589, 11390399, 12791769, 19103645, 24440782]
17. AR (Androgen receptor) induces transcription of IGF1 [ExTRI, HTRI, HTRIdb, DoRothEA confidence D; PMID 17363459, 22739988, 24914937, 8580999]
18. FOSB+JUN complex induces transcription of IGF1 [DoRothEA-A, ExTRI, HTRI, NTNU.Curated; PMID 19103645, 19920132, 8206951, 8439327]
19. FOSB+JUNB complex induces transcription of IGF1 [DoRothEA-A, ExTRI, HTRI, NTNU.Curated; PMID 19103645, 19920132, 8206951, 8439327]
20. FOSB+JUND complex induces transcription of IGF1 [DoRothEA-A, ExTRI, HTRI, NTNU.Curated; PMID 19103645, 19920132, 8206951, 8439327]
21. FOSL1+JUN complex induces transcription of IGF1 [DoRothEA-A, ExTRI, HTRI, NTNU.Curated; PMID 19103645, 19920132, 8206951, 8439327]
22. FOSL1+JUNB complex induces transcription of IGF1 [DoRothEA-A, ExTRI, HTRI, NTNU.Curated; PMID 19103645, 19920132, 8206951, 8439327]
23. FOSL1+JUND complex induces transcription of IGF1 [DoRothEA-A, ExTRI, HTRI, NTNU.Curated; PMID 19103645, 19920132, 8206951, 8439327]
24. FOSL2+JUN complex induces transcription of IGF1 [DoRothEA-A, ExTRI, HTRI, NTNU.Curated; PMID 19103645, 19920132, 8206951, 8439327]
25. FOSL2+JUNB complex induces transcription of IGF1 [DoRothEA-A, ExTRI, HTRI, NTNU.Curated; PMID 19103645, 19920132, 8206951, 8439327]
26. FOSL2+JUND complex induces transcription of IGF1 [DoRothEA-A, ExTRI, HTRI, NTNU.Curated; PMID 19103645, 19920132, 8206951, 8439327]
27. FOS+JUN complex induces transcription of IGF1 [DoRothEA-A, ExTRI, HTRI, NTNU.Curated; PMID 19103645, 19920132, 8206951, 8439327]
28. FOS+JUNB complex induces transcription of IGF1 [DoRothEA-A, ExTRI, HTRI, NTNU.Curated; PMID 19103645, 19920132, 8206951, 8439327]
29. FOS+JUND complex induces transcription of IGF1 [DoRothEA-A, ExTRI, HTRI, NTNU.Curated; PMID 19103645, 19920132, 8206951, 8439327]
30. JUN complex induces transcription of IGF1 [DoRothEA-A, ExTRI, HTRI, NTNU.Curated; PMID 19103645, 19920132, 8206951, 8439327]
31. JUN (Transcription factor Jun) induces transcription of IGF1 [DoRothEA-A, ExTRI, HTRI, HTRIdb, JASPAR, NTNU.Curated, RegNetwork, TRED, DoRothEA confidence A; PMID 19103645, 19920132, 8206951, 8439327]
32. JUNB complex induces transcription of IGF1 [DoRothEA-A, ExTRI, HTRI, NTNU.Curated; PMID 19103645, 19920132, 8206951, 8439327]
33. JUNB+JUND complex induces transcription of IGF1 [DoRothEA-A, ExTRI, HTRI, NTNU.Curated; PMID 19103645, 19920132, 8206951, 8439327]
34. JUND complex induces transcription of IGF1 [DoRothEA-A, ExTRI, HTRI, NTNU.Curated; PMID 19103645, 19920132, 8206951, 8439327]
35. JUN+JUNB complex induces transcription of IGF1 [DoRothEA-A, ExTRI, HTRI, NTNU.Curated; PMID 19103645, 19920132, 8206951, 8439327]
36. JUN+JUND complex induces transcription of IGF1 [DoRothEA-A, ExTRI, HTRI, NTNU.Curated; PMID 19103645, 19920132, 8206951, 8439327]
37. TP53 (Cellular tumor antigen p53) represses transcription of IGF1 [ExTRI, NTNU.Curated; PMID 12631625, 18174288, 18281476, 21460853]
38. NFKB1 complex represses transcription of IGF1 [ExTRI, NTNU.Curated; PMID 15277220, 18719026]
39. NFKB1+NFKB2 complex represses transcription of IGF1 [ExTRI, NTNU.Curated; PMID 15277220, 18719026]
40. NFKB1+REL complex represses transcription of IGF1 [ExTRI, NTNU.Curated; PMID 15277220, 18719026]
41. NFKB1+RELA complex represses transcription of IGF1 [ExTRI, NTNU.Curated; PMID 15277220, 18719026]
42. NFKB1+RELB complex represses transcription of IGF1 [ExTRI, NTNU.Curated; PMID 15277220, 18719026]
43. NFKB2 complex represses transcription of IGF1 [ExTRI, NTNU.Curated; PMID 15277220, 18719026]
44. NFKB2+REL complex represses transcription of IGF1 [ExTRI, NTNU.Curated; PMID 15277220, 18719026]
45. NFKB2+RELA complex represses transcription of IGF1 [ExTRI, NTNU.Curated; PMID 15277220, 18719026]
46. NFKB2+RELB complex represses transcription of IGF1 [ExTRI, NTNU.Curated; PMID 15277220, 18719026]
47. REL complex represses transcription of IGF1 [ExTRI, NTNU.Curated; PMID 15277220, 18719026]
48. RELA complex represses transcription of IGF1 [ExTRI, NTNU.Curated; PMID 15277220, 18719026]
49. RELA+RELB complex represses transcription of IGF1 [ExTRI, NTNU.Curated; PMID 15277220, 18719026]
50. RELB complex represses transcription of IGF1 [ExTRI, NTNU.Curated; PMID 15277220, 18719026]
51. REL+RELA complex represses transcription of IGF1 [ExTRI, NTNU.Curated; PMID 15277220, 18719026]
52. REL+RELB complex represses transcription of IGF1 [ExTRI, NTNU.Curated; PMID 15277220, 18719026]
53. WT1 (Wilms tumor protein) represses transcription of IGF1 [ARACNe-GTEx, ExTRI, TRRUST, DoRothEA confidence A; PMID 7791758, 9076342]
54. ARX (Homeobox protein ARX) induces transcription of IGF1 [ExTRI, NTNU.Curated; PMID 22355284]
55. BRCA1 (Breast cancer type 1 susceptibility protein) represses transcription of IGF1 [TRRUST; PMID 18045956]
56. CEBPA (CCAAT/enhancer-binding protein alpha) induces transcription of IGF1 [PAZAR, ReMap, RegNetwork, TFactS, TRED, TRRUST, DoRothEA confidence A; PMID 7708053]
57. CTNNB1 (Catenin beta-1) induces transcription of IGF1 [TFactS; PMID 12154096]
58. EP300 (Histone acetyltransferase p300) induces transcription of IGF1 [TRRUST; PMID 18281476]
59. ERG (Transcriptional regulator ERG) induces transcription of IGF1 [ExTRI, NTNU.Curated; PMID 18648544]
60. FOXA2 (Hepatocyte nuclear factor 3-beta) induces transcription of IGF1 [ExTRI, Pavlidis2021; PMID 8943227]
61. FOXM1 (Forkhead box protein M1) induces transcription of IGF1 [ExTRI, NTNU.Curated; PMID 8943227]
62. FOXP3 (Forkhead box protein P3) regulates transcription of IGF1 [HTRIdb; PMID 20554955]
63. HDAC2 (Histone deacetylase 2) regulates transcription of IGF1 [TRRUST; PMID 18193094]
64. HOXA9 (Homeobox protein Hox-A9) induces transcription of IGF1 [SIGNOR; PMID 25252870]
65. IRF8 (Interferon regulatory factor 8) induces transcription of IGF1 [HTRI, HTRIdb, DoRothEA confidence D; PMID 19103645]
66. NCOR1 (Nuclear receptor corepressor 1) induces transcription of IGF1 [TRRUST; PMID 18193094]
67. NCOR2 (Nuclear receptor corepressor 2) induces transcription of IGF1 [TRRUST; PMID 18193094]
68. NFKB1 (Nuclear factor NF-kappa-B p105 subunit) represses transcription of IGF1 [ExTRI, NTNU.Curated; PMID 18719026]
69. OTX2 (Homeobox protein OTX2) induces transcription of IGF1 [TRRUST, DoRothEA confidence D; PMID 21047732]
70. POU5F1+SOX17 complex induces transcription of IGF1 [SIGNOR; PMID 31583686]
71. PPARA (Peroxisome proliferator-activated receptor alpha) induces transcription of IGF1 [ExTRI, NTNU.Curated; PMID 21245137]
72. PPARGC1A (Peroxisome proliferator-activated receptor gamma coactivator 1-alpha) induces transcription of IGF1 [SIGNOR; PMID 23217713]
73. RB1 (Retinoblastoma-associated protein) induces transcription of IGF1 [TRRUST; PMID 18281476]
74. RELA (Transcription factor p65) represses transcription of IGF1 [ExTRI, NTNU.Curated; PMID 18719026]
75. SRF (Serum response factor) induces transcription of IGF1 [ExTRI, NTNU.Curated; PMID 22434656]
76. STAT2 (Signal transducer and activator of transcription 2) induces transcription of IGF1 [TFactS; PMID 20378540]
77. Transcription factors without a cited paper, each regulates transcription of IGF1: STAT1 [KEGG, PAZAR, DoRothEA confidence A]; STAT3 [KEGG, RegNetwork, TRED, DoRothEA confidence A]
78. hsa-miR-1-3p targets the mRNA of IGF1 [miRTarBase; PMID 26166810, 35421276]
79. hsa-miR-18b-5p targets the mRNA of IGF1 [miRTarBase; PMID 25756952, 26851511]
80. hsa-miR-199a* targets the mRNA of IGF1 [miRTarBase; PMID 24378853, 31789347]
81. hsa-miR-483-3p targets the mRNA of IGF1 [miRTarBase; PMID 23403580, 34637043]
82. hsa-miR-603 targets the mRNA of IGF1 [miRTarBase; PMID 26068646, 32361246]
83. hsa-let-7e-5p targets the mRNA of IGF1 [miRTarBase; PMID 24582811]
84. hsa-let-7i targets the mRNA of IGF1 [miRTarBase; PMID 25305490]
85. hsa-miR-130a targets the mRNA of IGF1 [miRTarBase; PMID 33732359]
86. hsa-miR-130b-3p targets the mRNA of IGF1 [miRTarBase; PMID 26953888]
87. hsa-miR-133a-3p targets the mRNA of IGF1 [miRTarBase; PMID 26845446]
88. hsa-miR-145 targets the mRNA of IGF1 [miRTarBase; PMID 32494158]
89. hsa-miR-190a-5p targets the mRNA of IGF1 [miRTarBase; PMID 24962367]
90. hsa-miR-222-3p targets the mRNA of IGF1 [miRTarBase; PMID 35565830]
91. hsa-miR-27a targets the mRNA of IGF1 [miRTarBase; PMID 21643012]
92. hsa-miR-28-5p targets the mRNA of IGF1 [miRTarBase; PMID 26160280]
93. hsa-miR-29a-3p targets the mRNA of IGF1 [miRTarBase; PMID 23960076]
94. hsa-miR-29b targets the mRNA of IGF1 [ncRDeathDB; PMID 25592039]
95. hsa-miR-29b-1-5p targets the mRNA of IGF1 [ncRDeathDB; PMID 25592039]
96. hsa-miR-29b-2* targets the mRNA of IGF1 [ncRDeathDB; PMID 25592039]
97. hsa-miR-302a-3p targets the mRNA of IGF1 [miRTarBase; PMID 36479381]
98. hsa-miR-378;hsa-miR-378* targets the mRNA of IGF1 [ncRDeathDB; PMID 22367207]
99. hsa-miR-378a-3p targets the mRNA of IGF1 [ncRDeathDB; PMID 22367207]
100. hsa-miR-378b targets the mRNA of IGF1 [ncRDeathDB; PMID 22367207]
101. hsa-miR-378c targets the mRNA of IGF1 [ncRDeathDB; PMID 22367207]
102. hsa-miR-378d targets the mRNA of IGF1 [ncRDeathDB; PMID 22367207]
103. hsa-miR-378e targets the mRNA of IGF1 [ncRDeathDB; PMID 22367207]
104. hsa-miR-378f targets the mRNA of IGF1 [ncRDeathDB; PMID 22367207]
105. hsa-miR-378g targets the mRNA of IGF1 [ncRDeathDB; PMID 22367207]
106. hsa-miR-378h targets the mRNA of IGF1 [ncRDeathDB; PMID 22367207]
107. hsa-miR-378i targets the mRNA of IGF1 [ncRDeathDB; PMID 22367207]
108. hsa-miR-378j targets the mRNA of IGF1 [ncRDeathDB; PMID 22367207]
109. hsa-miR-646 targets the mRNA of IGF1 [miRTarBase; PMID 37155307]
110. hsa-miR-98 targets the mRNA of IGF1 [miRTarBase; PMID 26722410]
111. Cleavage at Lys113 by CTSB [HPRD; PMID 16051222]
112. Cleavage at Pro114 by CTSB [HPRD; PMID 16051222]
113. Cleavage at Ala115 by CTSB [HPRD; PMID 16051222]
114. Cleavage at Lys116 by CTSB [HPRD; PMID 16051222]
115. Binding partners, no direction known: EPHB2 [KEGG]; EPO [Cui2007, Wang]; GSK3B [KEGG]; IGFBP7 [BioGRID, HINT, HPRD; PMID 14521955, 8939990]; MAPK1 [KEGG]; MTOR [KEGG]

Intercellular roles and location: extracellular, intracellular, ligand, secreted, transmembrane
SIGNOR pathways: EBV infection; Rhabdomyosarcoma
NetPath pathways: Androgen receptor (AR)
SignaLink pathways: Receptor tyrosine kinase